MNXR204694: reaction in the MetaNetX namespace

Reaction: 16alpha,17beta-estriol 16-O-(beta-D-glucuronate) (MNXM1103684) [side 1] + H(+) (MNXM1) [side 1] + ADP (MNXM40333) [side 1] + phosphate (MNXM9) [side 1] = 16alpha,17beta-estriol 16-O-(beta-D-glucuronate) (MNXM1103684) [side 2] + ATP (MNXM3) [side 1] + H2O (WATER) [side 1]
Mass and charge balanced. Transport between compartments.
Compounds:
- 16alpha,17beta-estriol 16-O-(beta-D-glucuronate) (MNXM1103684; chebi:136650), C24H31O9, charge -1, SMILES C[C@]12CC[C@@H]3C4=C(C=C(O)C=C4)CC[C@H]3[C@@H]1C[C@@H](O[C@@H]1O[C@H](C(=O)[O-])[C@@H](O)[C@H](O)[C@H]1O)[C@@H]2O
- H(+) (MNXM1; mnx:PROTON), H, charge 1, SMILES [H+]
- ADP (MNXM40333; chebi:456216), C10H12N5O10P2, charge -3, SMILES NC1=NC=NC2=C1N=CN2[C@@H]1O[C@H](COP(=O)([O-])OP(=O)([O-])[O-])[C@@H](O)[C@H]1O
- phosphate (MNXM9; chebi:43474), HO4P, charge -2, SMILES [H]OP(=O)([O-])[O-]
- ATP (MNXM3; chebi:30616), C10H12N5O13P3, charge -4, SMILES NC1=NC=NC2=C1N=CN2[C@@H]1O[C@H](COP(=O)([O-])OP(=O)([O-])OP(=O)([O-])[O-])[C@@H](O)[C@H]1O
- H2O (WATER; mnx:WATER), H2O, charge 0, SMILES [H]O[H]

The same reaction in each source database:
- VMH ESTRIOLGLCabc: Water [cytosol] + ATP [cytosol] + 16-Glucuronide-estriol [extracellular] => h [cytosol] + ADP [cytosol] + hydrogenphosphate [cytosol] + 16-Glucuronide-estriol [cytosol]
